Automatic matches of the figure's words to Homo sapiens gene names (unchecked): TSLP, VDR, CYP27B1, RXRA, RXRB, RXRG, FOS, FOSB, JUN, JUNB, JUND, NFKB1

Caption: TSLP isoforms. TSLP has two isoforms covering two distinct roles: sfTSLP (63 amino acids) for homeostasis and lf TSLP (159 amino acids) for inflammatory responses. Each isoform is under the control of different promoter regions directed by distinct pathways, with the vitamin D receptor/retinoid X receptor pathway specific for sfTSLP expression and the AP-1/NF-kB pathway for lfTSLP. Both isoforms share the same Cterminus amino acid sequence but have distinct N-terminus sequences.
Paper: Epithelial cell alarmin cytokines: Frontline mediators of the asthma inflammatory response. Marc Duchesne, et al. Front Immunol. 2022;13:975914. PMC9616080, F5
Pathway figure: Epithelial cell alarmin cytokines: Frontline mediators of the asthma inflammatory response
